GMP biosynthesis in Mannheimia succiniciproducens (strain KCTC 0769BP / MBEL55E)

Class: Purine metabolism

Sub-pathway: GMP from XMP (L-Gln route)
Step 1 of 1: GMP synthase [glutamine-hydrolyzing], gene guaA (MS0772), UniProt Q65UI1, EC 6.3.5.2
  XMP + L-glutamine + ATP + H2O = GMP + L-glutamate + AMP + diphosphate + 2 H(+) [RHEA:11680]
  Evidence for the pathway: by sequence model
